Regulation of SCFCOI1 by Nedd8/RUB
The Ubiquitin System and Jasmonate Signaling. Astrid Nagels Durand, et al. Plants (Basel). 2016 Mar;5(1):6. PMC4844421, F4

Regulation of SCFCOI1 by Nedd8/RUB. The activity of SCFCOI1 is modulated by cyclic attachment and removal of the ubiquitin-like modifier (UBL) Nedd8/RUB to the CUL1 subunit of the SCF complex. Accordingly, plants carrying mutations in the genes encoding components of the neddylation machinery (E1: ECR1/AXR1/AXL; E2: RCE1/2) or in the COP9 deneddylase signalosome complex are also affected in JA signaling. Defects in the RUB-conjugation pathway can also be mimicked using the E1-specific inhibitor MLN4924 [].

Possible Homo sapiens genes, matched automatically to the figure's text: RBX1, COPS8, MAP3K5, MAP3K6, CUL1, LIAS, AXL, RCE1
